Regulon: FruR regulon
Organism: Lactococcus lactis subsp. cremoris SK11
Source: RegPrecise 3
Regulator type: Transcription factor
Regulation mode: repressor
Size: 3 genes in 1 operons
Method: comparative genomics reconstruction; positions are relative to the first gene's start codon
Biological process: Fructose utilization
Effector: Fructose-6-phosphate
Regulator family: DeoR
Regulator locus tag: LACR_1031
Regulog: FruR - Streptococcaceae

Regulated operons:
- fruR-fruB-fruA. Sites: TGAAAGAAAATGATAGTTAA at -82 (score 5.4); TGATAGTTAATGATTGATTT at -72 (score 5.8); TGATTGATTTTGATAGGTAA at -62 (score 5.3). Genes: fruR (LACR_1031): Fructose utilization transcriptional regulator FruR, DeoR family; fruB (LACR_1032): 1-phosphofructokinase (EC 2.7.1.56); fruA (LACR_1033): Fructose-specific PTS, EIIABC component (EC 2.7.1.69).
